# Leu_leader - Shewanellaceae

Organism: Shewanellaceae
Source: RegPrecise 3
Regulator type: RNA regulatory element
Genomes: Shewanella sp MR-4 (4 genes); Shewanella sp MR-7 (4 genes); Shewanella sp ANA-3 (4 genes); Shewanella oneidensis MR-1 (4 genes); Shewanella piezotolerans WP3 (4 genes); Shewanella denitrificans OS217 (4 genes); Shewanella frigidimarina NCIMB 400 (4 genes); Shewanella putrefaciens CN-32 (4 genes); Shewanella loihica PV-4 (4 genes); Shewanella baltica OS155 (4 genes); Shewanella amazonensis SB2B (4 genes); Shewanella sp W3-18-1 (4 genes); Shewanella woodyi ATCC 51908 (4 genes); Shewanella pealeana ATCC 700345 (4 genes); Shewanella sediminis HAW-EB3 (4 genes); Shewanella halifaxensis HAW-EB4 (4 genes)

Regulated gene orthologs, most conserved first:
- leuA (2-isopropylmalate synthase (EC 2.3.3.13)): 16 of 16 genomes (Shewmr4_3588, Shewmr7_0368, Shewana3_3761, SO_4236, swp_2213, Sden_0334, Sfri_3820, Sputcn32_0471, Shew_3472, Sbal_0386, Sama_0335, Sputw3181_0374, Swoo_4550, Spea_3828, Ssed_0393, Shal_0438)
- leuB (3-isopropylmalate dehydrogenase (EC 1.1.1.85)): 16 of 16 genomes (Shewmr4_3587, Shewmr7_0369, Shewana3_3760, SO_4235, swp_2214, Sden_0335, Sfri_3819, Sputcn32_0472, Shew_3471, Sbal_0387, Sama_0336, Sputw3181_0375, Swoo_4549, Spea_3827, Ssed_0394, Shal_0439)
- leuC (3-isopropylmalate dehydratase large subunit (EC 4.2.1.33)): 16 of 16 genomes (Shewmr4_3586, Shewmr7_0370, Shewana3_3759, SO_4234, swp_2215, Sden_0336, Sfri_3818, Sputcn32_0473, Shew_3470, Sbal_0388, Sama_0337, Sputw3181_0376, Swoo_4548, Spea_3826, Ssed_0395, Shal_0440)
- leuD (3-isopropylmalate dehydratase small subunit (EC 4.2.1.33)): 16 of 16 genomes (Shewmr4_3585, Shewmr7_0371, Shewana3_3758, SO_4233, swp_2216, Sden_0337, Sfri_3817, Sputcn32_0474, Shew_3469, Sbal_0389, Sama_0338, Sputw3181_0377, Swoo_4547, Spea_3825, Ssed_0396, Shal_0441)

Biological process: Branched-chain amino acid biosynthesis
Regulator family: RF00512
